CTP biosynthesis via de novo pathway in Methanoregula boonei (strain DSM 21154 / JCM 14090 / 6A8)

Class: Pyrimidine metabolism

Sub-pathway: UDP from UMP (UMPK route)
Step 1 of 1: Uridylate kinase, gene pyrH (Mboo_0760), UniProt A7I6B7, EC 2.7.4.22
  UMP + ATP = UDP + ADP [RHEA:24400]
  Regulation: Inhibited by UTP.
  Location: Cytoplasm
  Function: Catalyzes the reversible phosphorylation of UMP to UDP.
  Evidence for the pathway: by sequence model

Sub-pathway: CTP from UDP
Step 2 of 2: CTP synthase, gene pyrG (Mboo_2140), UniProt A7IA93, EC 6.3.4.2
  UTP + L-glutamine + ATP + H2O = CTP + L-glutamate + ADP + phosphate + 2 H(+) [RHEA:26426]
  L-glutamine + H2O = L-glutamate + NH4(+) [RHEA:15889]
  UTP + NH4(+) + ATP = CTP + ADP + phosphate + 2 H(+) [RHEA:16597]
  Regulation: Allosterically activated by GTP, when glutamine is the substrate; GTP has no effect on the reaction when ammonia is the substrate. The allosteric effector GTP functions by stabilizing the protein conformation that binds the tetrahedral intermediate(s) formed during glutamine hydrolysis. Inhibited by the product CTP, via allosteric rather than competitive inhibition.
  Evidence for the pathway: by sequence model
